TBP
Type: protein
Organism: Homo sapiens
Identifier: P20226
Protein name: TATA-box-binding protein

Targets:
TBP is a component of SL1 complex (complex). PMID 30693017
TBP is a component of TFIID (complex). PMID 27096372
TBP is a component of TFIIIB (complex). PMID 29378333
TBP increases the expression of LIN28B by transcriptional regulation (indirect). PMID 23494474